MNXR130933: reaction in the MetaNetX namespace

Reaction: H-Pro-Phe-Arg (MNXM167889) + coumarin 120 (MNXM16857) = H-Pro-Phe-Arg-7-amino-4-methylcoumarin (MNXM167890) + H2O (WATER)
Not balanced or not checked.
Compounds:
- H-Pro-Phe-Arg (MNXM167889; sabiorkM:27204)
- coumarin 120 (MNXM16857; chebi:51771), C10H9NO2, charge 0, SMILES CC1=CC(=O)OC2=CC(N)=CC=C12
- H-Pro-Phe-Arg-7-amino-4-methylcoumarin (MNXM167890; sabiorkM:27205)
- H2O (WATER; mnx:WATER), H2O, charge 0, SMILES [H]O[H]
EC numbers: 3.4.22

The same reaction in each source database:
- SABIO-RK 11939: H2O + H-Pro-Phe-Arg-7-amino-4-methylcoumarin = NH2Mec + H-Pro-Phe-Arg
